Glycine biosynthesis in Campylobacter jejuni subsp. jejuni serotype O:6 (strain 81116 / NCTC 11828)

Class: Amino-acid biosynthesis

Sub-pathway: glycine from L-serine
Step 1 of 1: Serine hydroxymethyltransferase, gene glyA (C8J_0377), UniProt A8FKI9, EC 2.1.2.1
  (6R)-5,10-methylene-5,6,7,8-tetrahydrofolate + glycine + H2O = (6S)-5,6,7,8-tetrahydrofolate + L-serine [RHEA:15481]
  Cofactors: pyridoxal 5'-phosphate
  Location: Cytoplasm
  Function: Catalyzes the reversible interconversion of serine and glycine with tetrahydrofolate (THF) serving as the one-carbon carrier. This reaction serves as the major source of one-carbon groups required for the biosynthesis of purines, thymidylate, methionine, and other important biomolecules. Also exhibits THF-independent aldolase activity toward beta-hydroxyamino acids, producing glycine and aldehydes, via a retro-aldol mechanism.
  Evidence for the pathway: by sequence model
